Pathway figure: Autophagy in regulating intestinal homeostasis
Paper: The Anti-Inflammatory, Immunomodulatory, and Pro-Autophagy Activities of Probiotics for Colorectal Cancer Prevention and Treatment: A Narrative Review. Beatrice Garavaglia, et al. Biomedicines. 2025 Jul;13(7). PMC12293081, F1

Caption: Role of autophagy in regulating intestinal homeostasis. Autophagy counteracts colorectal cancer (CRC) by limiting cell proliferation and migration, mainly through inhibition of the Wnt/β-Catenin pathway) while also mitigating inflammation associated with inflammatory bowel disease (IBD), a condition that can progress to CRC. Autophagy in epithelial cells is also important for maintaining cell-to-cell adhesion and producing mucus, which prevents colonization by pathogenic bacteria. These activities highlight the dual protective role of autophagy in maintaining intestinal integrity and preventing tumorigenesis (Created in BioRender. Isidoro, C. (2025) https://BioRender.com/pzq0dhg)
